Regulator: RARA
Type: protein
Organism: Homo sapiens
Identifier: P10276
Protein name: Retinoic acid receptor alpha

Targets:
1. RARA down-regulates CTNNB1 (indirect). PMID 10607566
2. RARA up-regulates RXRA by binding. PMID 1310351
3. RARA up-regulates RXRG by binding. PMID 1310351
4. RARA up-regulates the activity of THR (protein family) by binding. PMID 15650024
5. RARA up-regulates THR (protein family) by binding. PMID 15650024
6. RARA up-regulates THRA by binding. PMID 15650024
7. RARA increases the expression of OXT by transcriptional regulation (indirect). PMID 6153132
8. RARA increases the expression of RXRG by transcriptional regulation (indirect). PMID 1310351
9. RARA increases the expression of SLCO1B3 by transcriptional regulation. PMID 15322262
10. RARA represses the expression of CCNA1 by transcriptional regulation. PMID 11090075
11. RARA represses the expression of EGFR by transcriptional regulation (indirect). PMID 11788593
12. RARA represses the expression of NR4A1 by transcriptional regulation (indirect). PMID 10772826